MNXR166505: nicotinate dehydrogenase (cytochrome)

Reaction: 2 Fe(III)-[cytochrome] (MNXM1090366) + nicotinate (MNXM274) + H2O (WATER) = 2 Fe(II)-[cytochrome] (MNXM1090367) + 6-hydroxynicotinate (MNXM773)
Not balanced or not checked.
Compounds:
- Fe(III)-[cytochrome] (MNXM1090366; rheaG:11777)
- nicotinate (MNXM274; chebi:32544), C6H4NO2, charge -1, SMILES O=C([O-])C1=CN=CC=C1
- H2O (WATER; mnx:WATER), H2O, charge 0, SMILES [H]O[H]
- Fe(II)-[cytochrome] (MNXM1090367; rheaG:11778)
- 6-hydroxynicotinate (MNXM773; chebi:57664), C6H4NO3, charge -1, SMILES O=C([O-])C1=CC=C(O)N=C1
EC numbers: 1.17.2.1 (nicotinate dehydrogenase (cytochrome))

The same reaction in each source database:
- Rhea 27417: 2 Fe(III)-[cytochrome] + nicotinate + H2O = 2 Fe(II)-[cytochrome] + 6-hydroxynicotinate + 2 H(+)
